Organism: Photorhabdus laumondii subsp. laumondii (strain DSM 15139 / CIP 105565 / TT01) (Photorhabdus luminescens subsp. laumondii)

Sub-pathway: dimethylallyl diphosphate from (2E)-4-hydroxy-3-methylbutenyl diphosphate
Step 1 of 1: 4-hydroxy-3-methylbut-2-enyl diphosphate reductase, gene ispH (plu0594), UniProt Q7N8W9, EC 1.17.7.4
  isopentenyl diphosphate + 2 oxidized [2Fe-2S]-[ferredoxin] + H2O = (2E)-4-hydroxy-3-methylbut-2-enyl diphosphate + 2 reduced [2Fe-2S]-[ferredoxin] + 2 H(+) [RHEA:24488]
  dimethylallyl diphosphate + 2 oxidized [2Fe-2S]-[ferredoxin] + H2O = (2E)-4-hydroxy-3-methylbut-2-enyl diphosphate + 2 reduced [2Fe-2S]-[ferredoxin] + 2 H(+) [RHEA:24825]
  Cofactors: [4Fe-4S] cluster
  Function: Catalyzes the conversion of 1-hydroxy-2-methyl-2-(E)-butenyl 4-diphosphate (HMBPP) into a mixture of isopentenyl diphosphate (IPP) and dimethylallyl diphosphate (DMAPP). Acts in the terminal step of the DOXP/MEP pathway for isoprenoid precursor biosynthesis.
  Evidence for the pathway: by sequence model

Sub-pathway: dimethylallyl diphosphate from isopentenyl diphosphate
Step 1 of 1: Isopentenyl-diphosphate Delta-isomerase 1, gene idi1 (plu3365), UniProt Q7N1V4, EC 5.3.3.2
  isopentenyl diphosphate = dimethylallyl diphosphate [RHEA:23284]
  Cofactors: Mg(2+), Mn(2+)
  Location: Cytoplasm
  Evidence for the pathway: by sequence model
Step 1 of 1: Isopentenyl-diphosphate Delta-isomerase 2, gene idi2 (plu3987), UniProt Q7N0A6, EC 5.3.3.2
  isopentenyl diphosphate = dimethylallyl diphosphate [RHEA:23284]
  Cofactors: Mg(2+), Mn(2+)
  Location: Cytoplasm
  Evidence for the pathway: by sequence model

Pathway: dimethylallyl diphosphate biosynthesis (isoprenoid biosynthesis) in Photorhabdus laumondii subsp. laumondii (strain DSM 15139 / CIP 105565 / TT01) (Photorhabdus luminescens subsp. laumondii).
